DYNLT4 (Homo sapiens): relations recorded in Comparative Toxicogenomics Database

DYNLT4 is affected by (+)-catechin [PMID 24763279]; Arsenic [PMID 25304211]; N(alpha)-methyl-L-tryptophan [PMID 31054353]; N-Nitrosopyrrolidine [PMID 32234424]; S-(1,2-dichlorovinyl)-L-cysteine [PMID 35811015]; benzo[a]pyrene [PMID 27901495]; cisplatin [PMID 27392435]; lipopolysaccharide [PMID 35811015]; paracetamol [PMID 29067470]; valproic acid [PMID 29154799].